A compound

[Properties]
Formula: C19H29N5O17P2
Exact mass: 661.1034
Mol weight: 661.40

[Reactions]
UDP-2,3-diacetamido-2,3-dideoxy-alpha-D-mannuronate <=> this compound (R12586)

[Pathways]
O-Antigen nucleotide sugar biosynthesis (map00541)
Metabolic pathways (map01100)
Biosynthesis of nucleotide sugars (map01250)

[Classification]
Nucleotide sugars [br08020.html] > Monosaccharides vs nucleotides

This compound is UDP-2,3-dideoxy-2-acetamido-3-acetamidino-alpha-D-mannuronic acid.
KEGG compound C22246
Also called: UDP-D-Man(2NAc3NAm)A
